Root endodermis, root
Oryza sativa, GreenCells

Tissue: root

Markers from single-cell data (lncRNA) (97):
- OSAT_LNC000524
- XLOC_000055
- OSAT_LNC001335
- XLOC_001002
- OSAT_LNC001918
- OSAT_LNC001628
- OSAT_LNC000862
- XLOC_002109
- XLOC_000083
- LOC_Os06r39902
- OSAT_LNC000455
- OSAT_LNC001862
- OSAT_LNC001731
- OSAT_LNC001271
- XLOC_001358
- XLOC_000028
- XLOC_001309
- XLOC_000829
- OSAT_LNC001451
- XLOC_001043
- LOC_Os04r24515
- OSAT_LNC001153
- OSAT_LNC001135
- XLOC_001187
- OSAT_LNC001481
- XLOC_001146
- OSAT_LNC001516
- OSAT_LNC001378
- XLOC_001651
- XLOC_000221
- XLOC_000853
- XLOC_000497
- OSAT_LNC000220
- OSAT_LNC000887
- XLOC_000308
- LOC_Os11r13132
- OSAT_LNC000630
- XLOC_000039
- OSAT_LNC000863
- OSAT_LNC000444
- XLOC_000246
- OSAT_LNC000043
- XLOC_000450
- OSAT_LNC001465
- XLOC_000306
- OSAT_LNC000432
- OSAT_LNC001475
- XLOC_001766
- OSAT_LNC001212
- OSAT_LNC000813
- OSAT_LNC000576
- LOC_Os03r39735
- OSAT_LNC000396
- XLOC_002234
- XLOC_001057
- OSAT_LNC000507
- OSAT_LNC000222
- OSAT_LNC000262
- OSAT_LNC000579
- OSAT_LNC001578
- OSAT_LNC001233
- OSAT_LNC000659
- OSAT_LNC000870
- OSAT_LNC000157
- OSAT_LNC000162
- XLOC_000843
- OSAT_LNC001520
- XLOC_001536
- XLOC_000734
- OSAT_LNC000441
- LOC_Os04r29353
- XLOC_001689
- OSAT_LNC001816
- OSAT_LNC001079
- XLOC_000995
- OSAT_LNC001872
- XLOC_000817
- LOC_Os12r26473
- OSAT_LNC001491
- OSAT_LNC000109
- XLOC_001532
- XLOC_000451
- OSAT_LNC000124
- OSAT_LNC000163
- OSAT_LNC000478
- XLOC_000875
- XLOC_002051
- XLOC_000835
- XLOC_000058
- OSAT_LNC000345
- XLOC_000710
- OSAT_LNC001563
- OSAT_LNC000997
- OSAT_LNC000130
- OSAT_LNC001919
- OSAT_LNC000102
- OSAT_LNC000858
